Ganglioside GQ1c (d18:1(4E))
============================

SwissLipids class SLM:000489924.
Abbreviation: GQ1c(d18:1(4E))
Synonyms: alpha-N-acetylneuraminosyl-(2->3)-beta-D-galactosyl-(1->3)-N-acetyl-beta-D-galactosaminyl-(1->4)-[alpha-N-acetylneuraminosyl-(2->8)-alpha-N-acetylneuraminosyl-(2->8)-alpha-N-acetylneuraminosyl-(2->3)]-beta-D-galactosyl-(1->4)-beta-D-glucosyl-(1<->1')-ceramide | alpha-N-acetylneuraminosyl-(2->3)-beta-D-galactosyl-(1->3)-N-acetyl-beta-D-galactosaminyl-(1->4)-[alpha-N-acetylneuraminosyl-(2->8)-alpha-N-acetylneuraminosyl-(2->8)-alpha-N-acetylneuraminosyl-(2->3)]-beta-D-galactosyl-(1->4)-beta-D-glucosyl-(1<->1')-N-acyl-sphing-4-enine | Ganglioside GQ1c (d18:1(4E))
Parent class: Ganglioside GQ1c
Formula: C89H143N6O55R
SMILES: [C@@]1(O[C@]([C@@H]([C@H](C1)O)NC(C)=O)([C@@H]([C@H](O[C@]2(O[C@]([C@@H]([C@H](C2)O)NC(C)=O)([C@@H]([C@@H](CO)O[C@]3(O[C@]([C@@H]([C@H](C3)O)NC(C)=O)([C@@H]([C@@H](CO)O)O)[H])C(=O)[O-])O)[H])C(=O)[O-])CO)O)[H])(C([O-])=O)O[C@H]4[C@H]([C@H](O[C@H]([C@@H]4O)O[C@@H]5[C@H](O[C@@H](OC[C@@H]([C@@H](/C=C/CCCCCCCCCCCCC)O)NC(=O)*)[C@@H]([C@H]5O)O)CO)CO)O[C@H]6[C@@H]([C@H]([C@@H](O)[C@H](O6)CO)O[C@H]7[C@@H]([C@@H](O[C@]8(O[C@]([C@@H]([C@H](C8)O)NC(C)=O)([C@@H]([C@H](O)CO)O)[H])C([O-])=O)[C@H]([C@H](O7)CO)O)O)NC(C)=O
ChEBI: CHEBI:87791
Lipid structures in the class: 85
PMIDs: 1606358, 7798936